Organisms with evidence: Cupriavidus sp. PS12
Source: MetaCyc
The source copy stores no step order; order and directions below are inferred from shared metabolites.

Reaction steps:
1. 3-chlorotoluene + oxygen + NADH + H+ => (1R,2S)-5-chloro-3-methylcyclohexa-3,5-diene-1,2-diol + NAD+ (EC 1.14.12.26)
   enzyme: 3-chlorotoluene dioxygenase [Cupriavidus sp. PS12], encoded by tecA2 (O24677) + tecA1 (O24676) + tecA3 (O24678) + tecA4 (O24679)
2. (1R,2S)-5-chloro-3-methylcyclohexa-3,5-diene-1,2-diol + NAD+ => 5-chloro-3-methylcatechol + NADH + H+ (EC 1.3.1.119)
   enzyme: 5-chloro-3-methyl benzene dihydrodiol dehydrogenase [Cupriavidus sp. PS12], encoded by tecB (O69264)

Genes (5): tecA2, tecA1, tecA3, tecA4, tecB

The pathway described above is: 3-chlorotoluene degradation I

Identifier: PWY-6103
Pathway class: 3 Chlorotoluene Degradation
Expected taxonomic range: Bacteria
